Relations of Homo sapiens TARS3 in HumanCyc, through Pathway Commons
These relations were computed from reaction records, so a cited paper may support only one of the underlying steps.

TARS3 catalyses a step that follows the step catalysed by SLC1A4.
TARS3 catalyses a step that precedes the step catalysed by AK1; AK2; AK3; AK4; AK5 [PMID 10215863]; AK7; AK8; AMPD1; AMPD2 [PMID 7646062, 15646034]; AMPD3; NT5C1A [PMID 8967393, 11133996]; NT5C1B; NT5C2; NT5C3A; NT5E.